3-hydroxy-3-phenyl propionic acid (cpd23300) in ModelSEED biochemistry

formula C9H9O3, charge -1, mass 166.0; SMILES O=C([O-])CC(O)c1ccccc1; InChIKey AYOLELPCNDVZKZ-UHFFFAOYSA-M

Synonyms: 3-hydroxy-3-phenylpropanoate; 3-hydroxy-3-phenylpropanoic acid; 3-hydroxy-3-phenylpropionate; Propanoic acid, 3-hydroxy-3-phenyl; beta-hydroxyphenylpropionic acid

MetaCyc CPD-12218

Formed in:
- H2O + (E)-Cinnamate <=> 3-hydroxy-3-phenyl propionic acid (rxn21593)
Consumed in:
- 3-hydroxy-3-phenyl propionic acid <=> Acetate + Benzaldehyde (rxn21594)